DNMT3B decreases extracellular matrix degradation and alleviates intervertebral disc degeneration through TRPA1 methylation to inhibit the COX2/YAP axis
DNMT3B decreases extracellular matrix degradation and alleviates intervertebral disc degeneration through TRPA1 methylation to inhibit the COX2/YAP axis. Zhiqiang Luo, et al. Aging (Albany NY). 2021 Aug 31;13(16):20258-20276. PMC8436916, F9

Diagram illustrating the pathway of our proposed hypothetical mechanism. DNMT3B reduces the levels of MMP3 and MMP9 and increases the levels of collagen II and aggrecan through the TRPA1-COX2-YAP axis. DNMT3B then reduces the ECM degradation of NP cells and the inflammatory response, thereby alleviating IVDD.

Candidate Homo sapiens genes, from OCR of the figure and alias matching: MMP3, MMP9, DNMT3B, TRPA1, MT-CO2, ACAN
Candidate Mus musculus genes, from OCR of the figure and alias matching: Mmp3, Mmp9, Dnmt3b, Trpa1, mt-Co2, Acan
